EC 1.6.5.2: NAD(P)H dehydrogenase (quinone) (BRENDA) (part 2 of 10)
Substrates and products in Homo sapiens: NADH + H+ + 5-(aziridin-1-yl)-2,4-dinitrobenzamide -> ? (i.e. CB-1954) [Burke 2011]; NADH + H+ + 17-(allylamino)-17-demethoxygeldanamycin -> ? (NAD(P)H:quinone oxidoreductase 1 metabolizes the heat shock protein 90 inhibitor 17-(allylamino)-17-demethoxygeldanamycin to the corresponding hydroquinone) [Siegel 2011]; NADPH + H+ + 17-(allylamino)-17-demethoxygeldanamycin -> ? (NAD(P)H:quinone oxidoreductase 1 metabolizes the heat shock protein 90 inhibitor 17-(allylamino)-17-demethoxygeldanamycin to the corresponding hydroquinone) [Siegel 2011]; 2-(1-hydroxyethyl)-5-methoxy-3-methyl-1-benzofuran-4,7-dione + NADH + H+ -> 2-(1-hydroxyethyl)-5-methoxy-3-methyl-1-benzofuran-4,7-diol + NAD+ [Newsome 2013]; 3-(1-hydroxyethyl)-5-methoxy-2-methyl-1-benzofuran-4,7-dione + NADH + H+ -> 3-(1-hydroxyethyl)-5-methoxy-2-methyl-1-benzofuran-4,7-diol + NAD+ [Newsome 2013]; 3-(hydroxymethyl)-5-methoxy-1-methyl-1H-indazole-4,7-dione + NADH + H+ -> 3-(hydroxymethyl)-5-methoxy-1-methyl-1H-indazole-4,7-diol + NAD+ [Newsome 2013]; 5-methoxy-4,7-dioxo-4,7-dihydro-1-benzothiophene-2-carboxylic acid + NADH + H+ -> 4,7-dihydroxy-5-methoxy-1-benzothiophene-2-carboxylic acid + NAD+ [Newsome 2013]; methyl 5-methoxy-4,7-dioxo-4,7-dihydro-1-benzothiophene-2-carboxylate + NADH + H+ -> methyl 4,7-dihydroxy-5-methoxy-1-benzothiophene-2-carboxylate + NAD+ [Newsome 2013]; 2,3,3-trimethyl-2,3-dihydronaphtho[1,2-b]furan-4,5-dione + NADH + H+ -> 2,3,3-trimethyl-2,3-dihydronaphtho[1,2-b]furan-4,5-diol + NAD+ [Bian 2015]; 8-methoxy-2,3,3-trimethyl-2,3-dihydronaphtho[1,2-b]furan-4,5-dione + NADH + H+ -> 8-methoxy-2,3,3-trimethyl-2,3-dihydronaphtho[1,2-b]furan-4,5-diol + NAD+ [Bian 2015]; 9-methoxy-2,3,3-trimethyl-2,3-dihydronaphtho[1,2-b]furan-4,5-dione + NADH + H+ -> 9-methoxy-2,3,3-trimethyl-2,3-dihydronaphtho[1,2-b]furan-4,5-diol + NAD+ [Bian 2015]; (+-)-dunnione and its ortho-quinone analogues acts as substrates. The biological activity is favored by the presence of methyl group at the C ring and methoxy group at the A ring. The ortho-quinones exert their antitumor activity through NQO1-mediated reactive oxygen species production by redox cycling [Bian 2015]; NAD(P)H + H+ + amrubicin -> NAD(P)+ + ? [Nagata 2013]; NAD(P)H + H+ + amrubicinol -> NAD(P)+ + ? [Nagata 2013]; menadione + NADH + H+ -> reduced menadione + NAD+ [Lienhart 2017]; menadione + NADPH + H+ -> reduced menadione + NADP+ [Lienhart 2017]; amodiaquine + NAD+ <=> amodiaquine quinoneimine + NADH + H+ [Zhang 2017b]
Substrates and products in Homo sapiens: amodiaquine quinoneimine + NADH + H+ <=> amodiaquine + NAD+ [Zhang 2017b]; N-desethylamodiaquine + NAD+ <=> N-desethylamodiaquine quinoneimine + NADH + H+ [Zhang 2017b]; N-desethylamodiaquine quinoneimine + NADH + H+ <=> N-desethylamodiaquine + NAD+ [Zhang 2017b]; oxidized dichlorophenolindophenol + NADH + H+ -> reduced dichlorophenolindophenol + NAD+ [Zhang 2017b]
Cofactors in Homo sapiens: FAD [Chen 1994, Hassani 2008, Reigan 2007, Nolan 2007, Bianchet 2008, Nolan 2010, Mendoza 2012, Siegel 2011]; FAD (NAD(P)H:quinone acceptor oxidoreductase 2, contains 1 FAD per subunit) [Wu 1997]; nicotinamide riboside (recombinant NAD(P)H:quinone acceptor oxidoreductase 2) [Wu 1997]; NAD(P)H (Gly149, Tyr155 and His161 are directly involved in the electron transfer from NAD(P)H to FAD and from FADH2 to the quinone) [Vella 2005]; NADH [Stiborova 2003, Choi 2007, Bianchet 2008, Nolan 2010, Gonzalez-Aragon 2010, Nolan 2009, Douglas 2009, Mendoza 2012, Siegel 2011]; NADPH [Stiborova 2003, Bianchet 2008, Nolan 2010, Gonzalez-Aragon 2010, Nolan 2009, Douglas 2009, Mendoza 2012, Siegel 2011]; trans-hydroxytamoxifen-dependent recruitment of coactivators ERbeta and hPMC2 to the electrophile response element sequence of NQO1. Trans-hydroxytamoxifen-dependent corecruitment of the coactivators Nrf2, PARP-1 and topoisomerase IIbeta, both in the presence and absence of ERalpha. Absence of either ERbeta or hPMC2 results in nonrecruitment of PARP-1 and topoisomerase IIbeta, loss of antioxidative enzyme induction and attenuated protection against oxidative DNA damage by trans-hydroxytamoxifen even in the presence of Nrf2 and ERalpha [Sripathy 2008]; FAD (each subunit contains a non-covalently bound molecule of FAD) [Colucci 2008]; NADH (C-terminal domain forms part of the binding site for the hydrophilic regions of NADH) [Colucci 2008]; NADPH (C-terminal domain forms part of the binding site for the hydrophilic regions of NADPH) [Colucci 2008]; FAD (absorption spectra of wild-type and mutant R139W with maxima at 375 and 450 nm) [Lienhart 2017]
Activators (+) in Homo sapiens: eugenol (increases expression and activity of enzyme by NF-E2 related factor2 binding to antioxidant response element in enzyme gene) [Han 2007]; eugenol (increases the expression and activity of NAD(P)H:quinone oxidoreductase through NF-E2 related factor2 binding to antioxidant response element in QR gene in a dose-dependent manner) [Han 2007]; 1-(3,4-dihydroxybenzyl)-1,2,3,4-tetrahydro-6,7-isoquinolinediol (up-regulation of enzyme upon exposure to L-dopa and tetrahydropapaveroline) [Foppoli 2005]; L-Dopa (up-regulation of enzyme upon exposure to L-dopa and tetrahydropapaveroline) [Foppoli 2005]; Clofibrate (administration to animals for 5 to 10 days, increase in enzyme protein and activity) [Moffit 2007]; vegetable consumption only is not associated with NQO1 mRNA level or NQO1 activity [Tijhuis 2008]; 3H-1,2-dithiole-3-thione (significantly increases cellular NQO1 activity and mRNA levels. Induces NQO1 in a concentration-dependent manner. In SH-SY5Y cells, 2fold induction of cellular NQO1 with 0.01 mM and 3-5.5fold induction of NQO1 with 0.05 and 0.1 mM. 4.5fold increase of NQO1 mRNA between 12 and 24 h after treatment. 40% induction of cellular NQO1 after treatment of primary human neurons at a concentration of 0.01 mM) [Jia 2008]; heating at 42°C for 1 h significantly increases the expression of NQO1 in cancer cells [Song 2008]; irradiation with 4 Gy causes a long-lasting upregulation of NQO1, thereby increasing NQO1-mediated beta-lap-induced cell deaths [Choi 2007]; 1,2-dithiole-3-thione (induces enzyme expression) [Colucci 2008]; oltipraz (induces enzyme expression) [Colucci 2008]; quercetin (induces enzyme expression) [Colucci 2008]; sulforaphane (induces enzyme expression) [Colucci 2008]; tert-butylhydroxy-anisole (induces enzyme expression) [Colucci 2008]; is elevated in many tumors [Bianchet 2008]
Inhibitors (-) in Homo sapiens: 3,3'-methylene-bis(4-hydroxycoumarin) [Chen 1994, Chen 1995a]; 5,7-dihydroxyflavone (0.009 mM, approx. 90% inhibition) [Chen 1994]; 5,7-dihydroxyflavone [Chen 1995a]; 3,3'-methylene-bis(4-hydroxycoumarin) (0.01 mM, 25% inhibition, recombinant NAD(P)H:quinone acceptor oxidoreductase 2) [Wu 1997]; 4',5,7-trihydroxyflavone (0.01 mM, 61% inhibition, recombinant NAD(P)H:quinone acceptor oxidoreductase 2) [Wu 1997]; alpha-naphthoflavone (0.01 mM, 75% inhibition, recombinant NAD(P)H:quinone acceptor oxidoreductase 2) [Wu 1997]; beta-naphthoflavone (0.01 mM, 76% inhibition, recombinant NAD(P)H:quinone acceptor oxidoreductase 2) [Wu 1997]; chrysin (0.01 mM, 100% inhibition, recombinant NAD(P)H:quinone acceptor oxidoreductase 2) [Wu 1997]; galangin (0.01 mM, 100% inhibition, recombinant NAD(P)H:quinone acceptor oxidoreductase 2) [Wu 1997]; morin (0.01 mM, 95% inhibition, recombinant NAD(P)H:quinone acceptor oxidoreductase 2) [Wu 1997]; quercetin (0.01 mM, 100% inhibition, recombinant NAD(P)H:quinone acceptor oxidoreductase 2) [Wu 1997]; 5,6-dimethylxanthenone-4-acetic acid (tumour blood flow inhibitor, competitive vs. NADH) [Phillips 1999]; flavone-8-acetic acid (tumour blood flow inhibitor, competitive vs. NADH) [Phillips 1999]; 5-methoxy-1,2-dimethyl-3-[(4-nitrophenoxy)methyl]indole-4,7-dione (mechanism-based inhibitor, time- and concentration dependent inhibition that requires the presence of NAD(P)H, 0.0015 mM, complete inhibition after 4 min) [Winski 2001]; 5-methoxy-1,2-dimethyl-[(4-nitrophenoxy)methyl]indole-4,7-dione [Gustafson 2003]; mitomycin C (mechanism-based inhibitor, in a pH-dependent manner) [Gustafson 2003]; dicoumarol (binding of dicoumarol induces conformational changes involving Y128 and F232 on the surface of enzyme catalytic pocket) [Asher 2006]; ES936 (i.e. 5-methoxy-1,2-dimethyl-3-[(4-nitrophenoxy)methyl]indole-4,7-dione, suicide inhibitor) [Guo 2005]; 7,8-dihydroxyflavone [Lee 2005]; 7-hydroxyflavone [Lee 2005]; chrysin [Lee 2005]; dicoumarol [Lee 2005, Joung 2007, Nolan 2007, Begleiter 2008, Bianchet 2008, Nolan 2010, Gonzalez-Aragon 2010, Douglas 2009]; isorhamnetin [Lee 2005]; quercetin [Lee 2005]; ES 936 [Guo 2006]; capsaicin (activity is decreased after the treatment with capsaicin or dicoumarol. Quinone metabolites or other reactive forms of capsaicin may bind covalently to NQO1 and thereby inhibit its activity, leading to production of reactive oxygen species; suppresses NQO1 expression and activity. Quinone metabolites or other reactive forms of capsaicin may bind covalently to NQO1 and thereby inhibit its activity, leading to production of reactive oxygen species) [Joung 2007]
Inhibitors (-) in Homo sapiens: dicumarol [Joung 2007]; 3-(2,4-difluorophenoxymethyl)-6-methoxy-1,2-dimethylindole-4,7-dione (effective inhibitor of the growth of MiaPaCa-2 cells) [Colucci 2007]; 3-(2-fluoro-4-nitrophenoxymethyl)-5-methoxy-1,2-dimethylindole-4,7-dione [Colucci 2007]; 3-(2-fluoro-4-nitrophenoxymethyl)-6-methoxy-1,2-dimethylindole-4,7-dione (effective inhibitor of the growth of MiaPaCa-2 cells) [Colucci 2007]; 3-(4-aminophenoxymethyl)-6-methoxy-1,2-dimethylindole-4,7-dione (effective inhibitor of the growth of MiaPaCa-2 cells) [Colucci 2007]; 3-(4-cyanophenoxymethyl)-6-methoxy-1,2-dimethylindole-4,7-dione (effective inhibitor of the growth of MiaPaCa-2 cells; indolequinone derivative 22, dose dependent inhibition of NQO1 activity in MiaPaCa-2) [Colucci 2007]; 3-(4-fluorophenoxymethyl)-6-methoxy-1,2-dimethylindole-4,7-dione (indolequinone derivative 24, dose dependent inhibition of NQO1 activity in MiaPaCa-2) [Colucci 2007]; 3-methoxy-1,2-dimethyl-3-(3-pyridyloxymethyl)indole-4,7-dione [Colucci 2007]; 5-methoxy-1,2-dimethyl-3-(2,4,6-trifluorophenoxymethyl)indole-4,7-dione (effective inhibitor of the growth of MiaPaCa-2 cells; indolequinone derivative 10, mechanism based 80% inhibition) [Colucci 2007]; 5-methoxy-1,2-dimethyl-3-(2-nitrophenoxymethyl)indole-4,7-dione (effective inhibitor of the growth of MiaPaCa-2 cells) [Colucci 2007]; 5-methoxy-1,2-dimethyl-3-(3-nitrophenoxymethyl)indole-4,7-dione (effective inhibitor of the growth of MiaPaCaa-2 cells; indolequinone derivative 6, dose dependent inhibition of NQO1 activity in MiaPaCa-2) [Colucci 2007]; 5-methoxy-1,2-dimethyl-3-(3-pyridyloxymethyl)indole-4,7-dione (indolequinone derivative 12, dose dependent inhibition of NQO1 activity in MiaPaCa-2) [Colucci 2007]; 5-methoxy-1,2-dimethyl-3-(4-nitrophenoxymethyl)indole-4,7-dione (effective inhibitor of the growth of MiaPaCa-2 cells) [Colucci 2007]; 5-methoxy-1,2-dimethyl-3-(phenoxymethyl)indole-4,7-dione [Colucci 2007]; 5-methoxy-1,2-dimethyl-3-(pyridin-2-yloxymethyl)indole-4,7-dione (indolequinone derivative 11, mechanism based 90% inhibition) [Colucci 2007]; 5-methoxy-1,2-dimethyl-3-(pyridin-4-yloxymethyl)indole-4,7-dione [Colucci 2007]; 5-methoxy-1,2-dimethyl-3-[1-(4-nitrophenoxy)ethyl]indole-4,7-dione [Colucci 2007]; 6-methoxy-1,2-dimethyl-3-(2,4,6-trifluorophenoxymethyl)indole-4,7-dione (effective inhibitor of the growth of MiaPaCa-2 cells; indolequinone derivative 26, mechanism based 90% inhibition) [Colucci 2007]; 6-methoxy-1,2-dimethyl-3-(2-nitrophenoxymethyl)indole-4,7-dione (effective inhibitor of the growth of MiaPaCaa-2 cells) [Colucci 2007]
Inhibitors (-) in Homo sapiens: 6-methoxy-1,2-dimethyl-3-(3-nitrophenoxymethyl)indole-4,7-dione (effective inhibitor of the growth of MiaPaCa-2 cells) [Colucci 2007]; 6-methoxy-1,2-dimethyl-3-(4-nitrophenoxymethyl)indole-4,7-dione (effective inhibitor of the growth of MiaPaCa-2 cells; indolequinone derivative 15, mechanism based 85% inhibition) [Colucci 2007]; 6-methoxy-1,2-dimethyl-3-(phenoxymethyl)indole-4,7-dione [Colucci 2007]; 6-methoxy-1,2-dimethyl-3-(pyridin-2-yloxymethyl)indole-4,7-dione (indolequinone derivative 27, mechanism based 90% inhibition) [Colucci 2007]; 6-methoxy-1,2-dimethyl-3-(pyridin-4-yloxymethyl)indole-4,7-dione (indolequinone derivative 29, mechanism based 95% inhibition) [Colucci 2007]; 6-methoxy-1,2-dimethyl-3-[2-nitrophenoxymethyl]indole-4,7-dione (indolequinone derivative 19, mechanism based 95% inhibition, dose dependent inhibition of NQO1 activity in MiaPaCa-2) [Colucci 2007]; 6-methoxy-1,2-dimethyl-3-[4-(trifluoromethyl)phenoxymethyl]-indole-4,7-dione (effective inhibitor of the growth of MiaPaCa-2 cells; indolequinone derivative 23, dose dependent inhibition of NQO1 activity in MiaPaCa-2) [Colucci 2007]; compounds 5-methoxy-1,2-dimethyl-3-(phenoxymethyl)indole-4,7-dione, 6-methoxy-1,2-dimethyl-3-(phenoxymethyl)indole-4,7-dione, 5-methoxy-1,2-dimethyl-3-(2,4-dinitrophenoxymethyl)indole-4,7-dione, 6-methoxy-1,2-dimethyl-3-(2,4-dinitrophenoxymethyl)indole-4,7-dione, 3-(2-fluoro-4-nitrophenoxymethyl)-5-methoxy-1,2-dimethylindole-4,7-dione, 3-(4-fluorophenoxymethyl)-6-methoxy-1,2-dimethylindole-4,7-dione, 5-methoxy-1,2-dimethyl-3-(pyridin-2-yloxymethyl)indole-4,7-dione, 6-methoxy-1,2-dimethyl-3-(pyridin-2-yloxymethyl)indole-4,7-dione, 5-methoxy-1,2-dimethyl-3-(3-pyridyloxymethyl)indole-4,7-dione, 3-methoxy-1,2-dimethyl-3-(3-pyridyloxymethyl)indole-4,7-dione, 5-methoxy-1,2-dimethyl-3-(pyridin-4-yloxymethyl)indole-4,7-dione, 6-methoxy-1,2-dimethyl-3-(pyridin-4-yloxymethyl)indole-4,7-dione, and 5-methoxy-1,2-dimethyl-3-[1-(4-nitrophenoxy)ethyl]indole-4,7-dione are relatively ineffective at inducing growth inhibition. Inhibition of recombinant NQO1 is related to the pKa of the leaving group: compounds with poorer phenolic leaving groups are poor inhibitors whereas those with more acidic leaving groups are more efficient inhibitors [Colucci 2007]; 7-N-acetyldemethyllavendamycin n-butyl amide (lavendamycin analogue 12, selective toxic toward NQO1-rich cells) [Hassani 2008]; lavendamycin beta-hydroxyethyl ester (lavendamycin analogue 12, selective toxic toward NQO1-rich cells) [Hassani 2008]
Inhibitors (-) in Homo sapiens: fruit and vegetable consumption may repress rather than induce rectal NQO1 phenotype. Consumption of Compositae is associated with lower rectal NQO1 mRNA level. Consumption of Apiaceae is associated with lower rectal NQO1 activity [Tijhuis 2008]; 5-methoxy-1,2-dimethyl-3-[(4-nitrophenoxy)methyl]indole-4,7-dione (ES936, potent inhibitor of NQO1 activity and cell proliferation. Approximately 90% inhibition of enzyme activity after 4 h. Inactivation is dependent upon NADH) [Reigan 2007]; 5-methoxy-1,2-dimethyl-3-[(4-pyridinyloxy)methyl]indole-4,7-dione (approximately 90% inhibition of enzyme activity after 4 h, and this inactivation is dependent upon NADH) [Reigan 2007]; 6-methoxy-1,2-dimethyl-3-[(4-nitrophenoxy)methyl]indole-4,7-dione (approximately 90% inhibition of enzyme activity after 4 h, and this inactivation is dependent upon NADH) [Reigan 2007]; 6-methoxy-1,2-dimethyl-3-[(4-pyridinyloxy)methyl]indole-4,7-dione (approximately 90% inhibition of enzyme activity after 4 h, and this inactivation is dependent upon NADH) [Reigan 2007]; 6-methoxy-1,2-dimethyl-3-[(acetoxy)methyl]indole-4,7-dione (approximately 90% inhibition of enzyme activity after 4 h, and this inactivation is dependent upon NADH) [Reigan 2007]; indolequinones with 4-nitrophenoxy, 4-pyridinyloxy, and acetoxy substituents at the (indol-3-yl)methyl position are NADH-dependent inhibitors of recombinant human NQO1, indicative of mechanism-based inhibition. However, those with hydroxy and phenoxy substituents are poor inhibitors of NQO1 enzyme activity, due to attenuated elimination of the leaving group. 4-pyridinyloxy and acetoxy compounds are potent inhibitors of NQO1 activity but relatively poor inhibitors of cell proliferation. Phenoxy compounds, which are not inhibitors of NQO1 enzymatic activity, demonstrate potent growth inhibition [Reigan 2007]; 3,3'-(9H-fluoren-3-ylmethanediyl)bis(4-hydroxy-2H-chromen-2-one) [Nolan 2007]; 3,3'-(biphenyl-4-ylmethanediyl)bis(4-hydroxy-2H-chromen-2-one) [Nolan 2007]; 3,3'-(furan-2-ylmethanediyl)bis(4-hydroxy-2H-chromen-2-one) [Nolan 2007]; 3,3'-(naphthalen-2-ylmethanediyl)bis(4-hydroxy-2H-chromen-2-one) [Nolan 2007]; 3,3'-(phenylmethanediyl)bis(4,7-dihydroxy-2H-chromen-2-one) [Nolan 2007]; 3,3'-(phenylmethanediyl)bis(4-hydroxy-2H-chromen-2-one) [Nolan 2007]; 3,3'-(pyridin-2-ylmethanediyl)bis(4,7-dihydroxy-2H-chromen-2-one) [Nolan 2007]; 3,3'-(quinolin-3-ylmethanediyl)bis(4-hydroxy-2H-chromen-2-one) [Nolan 2007]; 3,3'-(thiophen-2-ylmethanediyl)bis(4-hydroxy-2H-chromen-2-one) [Nolan 2007]
Inhibitors (-) in Homo sapiens: 3,3'-([4-[(E)-2-phenylethenyl]phenyl]methanediyl)bis(4-hydroxy-2H-chromen-2-one) [Nolan 2007]; 3,3'-methanediylbis(4,7-dihydroxy-2H-chromen-2-one) [Nolan 2007]; 3,3'-[(4-chlorophenyl)methanediyl]bis(4-hydroxy-2H-chromen-2-one) [Nolan 2007]; 3,3'-[(4-hydroxy-3-methoxyphenyl)methanediyl]bis(4-hydroxy-2H-chromen-2-one) [Nolan 2007]; 3,3'-[(4-hydroxyphenyl)methanediyl]bis(4-hydroxy-2H-chromen-2-one) [Nolan 2007]; 3,3'-[(4-methoxyphenyl)methanediyl]bis(4-hydroxy-2H-chromen-2-one) [Nolan 2007]; 3,3'-[[3,5-bis(benzyloxy)phenyl]methanediyl]bis(4-hydroxy-2H-chromen-2-one) [Nolan 2007]; 3,3'-[[4-(1-methylethyl)phenyl]methanediyl]bis(4-hydroxy-2H-chromen-2-one) [Nolan 2007]; 3,3'-[[4-(dimethylamino)phenyl]methanediyl]bis(4-hydroxy-2H-chromen-2-one) [Nolan 2007]; 3-[[3-[bis(4-hydroxy-2-oxo-2H-chromen-3-yl)methyl]phenyl](4-hydroxy-2-oxo-4a,8a-dihydro-2H-chromen-3-yl)methyl]-4-hydroxy-2H-chromen-2-one [Nolan 2007]; 3-[[4-[bis(4-hydroxy-2-oxo-2H-chromen-3-yl)methyl]phenyl](4,7-dihydroxy-2-oxo-4a,8a-dihydro-2H-chromen-3-yl)methyl]-4,7-dihydroxy-2H-chromen-2-one [Nolan 2007]; 3-[[4-[bis(4-hydroxy-2-oxo-2H-chromen-3-yl)methyl]phenyl](4-hydroxy-2-oxo-4a,8a-dihydro-2H-chromen-3-yl)methyl]-4-hydroxy-2H-chromen-2-one [Nolan 2007]; 4-amino-2H-chromen-2-one [Nolan 2007]; 4-[bis(4-hydroxy-2-oxo-2H-chromen-3-yl)methyl]benzoic acid [Nolan 2007]; 7-(4-hydroxy-2-oxo-2H-chromen-3-yl)-6a,7-dihydro-4aH,6H,8H-pyrano[3,2-c:5,6-c']dichromene-6,8-dione [Nolan 2007]; 7-(4-hydroxy-2-oxo-2H-chromen-3-yl)-6H,7H-chromeno[4,3-b]chromen-6-one [Nolan 2007]; ES936 [Begleiter 2008, Siegel 2011, Okubo 2016]; dicoumarol (inhibitor of NQO1, inhibits clonogenic cell death caused by beta-lap) [Choi 2007]; siRNA (siRNA for NQO1 inhibits clonogenic cell death caused by beta-lap) [Choi 2007]; dicumarol (most potent competitive inhibitor of QO1. Disadvantages with dicumarol in that it is not selective and can inhibit other enzymes in addition to NQO1 and it can also be extensively protein bound complicating its use in cellular assays) [Colucci 2008]; ES936 (effective mechanism-based inhibitor. Inhibits NQO1 in a time- and concentration-dependent manner. In agreement with its role as mechanism-based (suicide substrate) inhibitor, requires the presence of cofactor NADH, and therefore a catalytic turnover, for effective enzyme inhibition. At 100 nanomol concentration, ES936 inhibits more than 95% of NQO1 activity in cells within 30 min, and since it is specific, appears to be a more useful biochemical tool than dicumarol for use in routine NQO1 assays) [Colucci 2008]
Inhibitors (-) in Homo sapiens: ES936 (is an irreversible mechanism-based inhibitor of QR1) [Bianchet 2008]; 3,3'-methanediylbis(4-hydroxy-2H-chromen-2-one) [Nolan 2010]; 3,3'-methanediylbis(4-hydroxy-5-methoxy-2H-chromen-2-one) [Nolan 2010, Nolan 2009]; 3,3'-methanediylbis(4-hydroxy-6,7-dimethoxy-2H-chromen-2-one) [Nolan 2010, Nolan 2009]; 3,3'-methanediylbis(4-hydroxy-6,7-dimethyl-2H-chromen-2-one) [Nolan 2010, Nolan 2009]; 3,3'-methanediylbis(4-hydroxy-6-methoxy-2H-chromen-2-one) [Nolan 2010, Nolan 2009]; 3,3'-methanediylbis(4-hydroxy-7,8-dimethyl-2H-chromen-2-one) [Nolan 2010, Nolan 2009]; 3,3'-methanediylbis(4-hydroxy-7-methoxy-2H-chromen-2-one) [Nolan 2010, Nolan 2009]; 3-(3,4-dimethylbenzyl)-4-hydroxy-6,7-dimethyl-2H-chromen-2-one [Nolan 2010, Nolan 2009]; 4-hydroxy-3-(naphthalen-1-yl)cyclohepta[h]chromen-2(7H)-one [Nolan 2010]; 4-hydroxy-3-(naphthalen-2-yl)cyclohepta[h]chromen-2(7H)-one [Nolan 2010]; 4-hydroxy-3-phenylcyclohepta[h]chromen-2(7H)-one [Nolan 2010]; 4-hydroxy-6,7-dimethyl-3-(naphthalen-1-yl)-2H-chromen-2-one [Nolan 2010]; 4-hydroxy-6,7-dimethyl-3-(naphthalen-2-yl)-2H-chromen-2-one [Nolan 2010]; 4-hydroxy-6,7-dimethyl-3-phenyl-2H-chromen-2-one [Nolan 2010]; 5-methoxy-1,2-dimethyl-3-[(4-nitrophenoxy)methyl]-indole-4,7-dione (ES936, potent mechanism-based inhibitor of NQO1, complete inhibition at 0.001 mM) [Gonzalez-Aragon 2010]; 1-hydroxy-2-(1-naphthylmethyl)-3H-benzo[f]chromen-3-one [Nolan 2009]; 1-hydroxy-2-(2-naphthylmethyl)-3H-benzo[f]chromen-3-one [Nolan 2009]; 2-benzyl-1-hydroxy-3H-benzo[f]chromen-3-one [Nolan 2009]; 3,3'-butane-1,1-diylbis(4-hydroxy-2H-chromen-2-one) [Nolan 2009]; 3,3'-methanediylbis(4-hydroxy-2H-benzo[h]chromen-2-one) [Nolan 2009]; 3,3'-methanediylbis(4-hydroxy-6,8-dibromo-2H-chromen-2-one) [Nolan 2009]; 3,3'-methanediylbis(4-hydroxy-6-chloro-2H-chromen-2-one) [Nolan 2009]; 3,3'-methanediylbis(4-hydroxy-6-fluoro-2H-chromen-2-one) [Nolan 2009]; 3,3'-methanediylbis(4-hydroxy-7-fluoro-2H-chromen-2-one) [Nolan 2009]; 3,3'-methylenebis(4-hydroxy-6-methyl-2H-chromen-2-one) [Nolan 2009]; 3-(3,4-dimethylbenzyl)-4-hydroxy-2H-chromen-2-one [Nolan 2009]; 3-benzyl-4-hydroxy-2H-benzo[h]chromen-2-one [Nolan 2009]; 3-benzyl-4-hydroxy-2H-chromen-2-one [Nolan 2009]; 3-benzyl-4-hydroxy-6,7-dimethyl-2H-chromen-2-one [Nolan 2009]; 4-hydroxy-3-(1-naphthylmethyl)-2H-benzo[h]chromen-2-one [Nolan 2009]; 4-hydroxy-3-(1-naphthylmethyl)-2H-chromen-2-one [Nolan 2009]; 4-hydroxy-3-(2-naphthylmethyl)-2H-benzo[h]chromen-2-one [Nolan 2009]; 4-hydroxy-3-(2-naphthylmethyl)-2H-chromen-2-one [Nolan 2009]
Inhibitors (-) in Homo sapiens: 4-hydroxy-6,7-dimethyl-3-(1-naphthylmethyl)-2H-chromen-2-one [Nolan 2009]; 4-hydroxy-6,7-dimethyl-3-(2-naphthylmethyl)-2H-chromen-2-one [Nolan 2009]; dicoumarol (i.e. 3,3'-methylenebis(4-hydroxycoumarin), potent competitive inhibitor of NQO1) [Nolan 2009]; ethyl bis(4-hydroxy-2-oxo-2H-chromen-3-yl)acetate [Nolan 2009]; 2,2'-dimethoxy-trans-stilbene [Zhang 2011]; 2,4'-dimethoxy-cis-stilbene [Zhang 2011]; 2,4'-dimethoxy-trans-stilbene [Zhang 2011]; 2,4,4'-trimethoxy-cis-stilbene [Zhang 2011]; 2,4,4'-trimethoxy-trans-stilbene [Zhang 2011]; 2,6,4'-trimethoxy-trans-stilbene [Zhang 2011]; 2-hydroxy-4'-methoxy-trans-stilbene [Zhang 2011]; 3,4'-dimethoxy-cis-stilbene [Zhang 2011]; 3,4,4'-trimethoxy-cis-stilbene [Zhang 2011]; 3,4,4'-trimethoxy-trans-stilbene [Zhang 2011]; 3,4,5,4'-tetramethoxy-cis-stilbene [Zhang 2011]; 3,4,5,4'-tetramethoxy-trans-stilbene [Zhang 2011]; 3,5,4'-trimethoxy-cis-stilbene [Zhang 2011]; 3,5,4'-trimethoxy-trans-stilbene [Zhang 2011]; 3,5-dihydroxy-4'-methoxy-cis-stilbene [Zhang 2011]; 3,5-dihydroxy-4'-methoxy-trans-stilbene [Zhang 2011]; 3-hydroxy-4'-methoxy-cis-stilbene [Zhang 2011]; 3-hydroxy-4'-methoxy-trans-stilbene [Zhang 2011]; 3-hydroxy-4,4'-dimethoxy-cis-stilbene [Zhang 2011]; 3-hydroxy-4,4'-dimethoxy-trans-stilbene [Zhang 2011]; 4,4'-dimethoxy-cis-stilbene [Zhang 2011]; 4,4'-dimethoxy-trans-stilbene [Zhang 2011]; cis-stilbene [Zhang 2011]; growth inhibitory effects of series of methoxystilbenes (E and Z isomers) related to resveratrol on human cancer cell lines, overview [Zhang 2011]; pinosylvin [Zhang 2011]; resveratrol [Zhang 2011]; trans-stilbene [Zhang 2011]; 1-[3,5-dinitro-2-(1,2,3,4-tetrahydronaphthalen-2-yl)phenyl]-1-oxohydrazinium [Burke 2011]; 10-nitro-5,6-dihydrobenzimidazo[2,1-a]isoquinoline 12-oxide [Burke 2011]; 10-nitro-5,6-dihydrobenzimidazo[2,1-a]isoquinoline-8-carboxamide 12-oxide [Burke 2011]; 10-nitro-5,6-dihydrobenzimidazo[2,1-a]isoquinoline-9-carboxamide 12-oxide [Burke 2011]; 2,10-dinitro-5,6-dihydrobenzimidazo[2,1-a]isoquinoline 12-oxide [Burke 2011]; 2,4-dinitro-5-(1,2,3,4-tetrahydronaphthalen-2-yl)benzamide [Burke 2011]; 2,4-dinitro-5-(5-nitro-1,2,3,4-tetrahydronaphthalen-2-yl)benzamide [Burke 2011]; 2,4-dinitro-5-(7-nitro-1,2,3,4-tetrahydronaphthalen-2-yl)benzamide [Burke 2011]; 2-(2,4,6-trinitrophenyl)-1,2,3,4-tetrahydronaphthalene [Burke 2011]; 2-(2,4-dinitrophenyl)-1,2,3,4-tetrahydronaphthalene [Burke 2011]; 2-(2,4-dinitrophenyl)-5-nitro-1,2,3,4-tetrahydronaphthalene [Burke 2011]

References:
[Chen 1994] Chen, S.; Clarke, P.E.; Martino, P.A.; Deng, P.S.K.; Yeh, C.H.; Lee, T.D.; Prochaska, H.J.; Talalay, P. Mouse liver NAD(P)H:quinone acceptor oxidoreductase: protein sequence analysis by tandem mass spectrometry, cDNA cloning, expression in Escherichia coli, and enzyme activity analysis (1994), Protein Sci., 3, 1296-1304.
[Chen 1995a] Chen, S.; Knox, R.; Lewis, A.D.; Friedlos, F.; Workman, P.; Deng, P.S.K.; Fung, M.; Ebenstein, D.; Wu, K.; Tsai, T.M. Catalytic properties of NAD(P)H:quinone acceptor oxidoreductase: study involving mouse, rat, human, and mouse-rat chimeric enzymes (1995), Mol. Pharmacol., 47, 934-939.
[Wu 1997] Wu, K.; Knox, R.; Sun, X.Z.; Joseph, P.; Jaiswal, A.K.; Zhang, D.; Deng, P.S.K.; Chen, S. Catalytic properties of NAD(P)H:quinone oxidoreductase-2 (NQO2), a dihydronicotinamide riboside dependent oxidoreductase (1997), Arch. Biochem. Biophys., 347, 221-228.
[Phillips 1999] Phillips, R.M. Inhibition of DT-diaphorase (NAD(P)H:quinone oxidoreductase, EC 1.6.99.2) by 5,6-dimethylxanthenone-4-acetic acid (DMXAA) and flavone-8-acetic acid (FAA): implications for bioreductive drug development (1999), Biochem. Pharmacol., 58, 303-310.
[Winski 2001] Winski, S.L.; Faig, M.; Bianchet, M.A.; Siegel, D.; Swann, E.; Fung, K.; Duncan, M.W.; Moody, C.J.; Amzel, L.M.; Ross, D. Characterization of a mechanism-based inhibitor of NAD(P)H:quinone oxidoreductase 1 by biochemical, X-ray crystallographic, and mass spectrometric approaches (2001), Biochemistry, 40, 15135-15142.
[Vella 2005] Vella, F.; Ferry, G.; Delagrange, P.; Boutin, J.A. NRH:quinone reductase 2: an enzyme of surprises and mysteries (2005), Biochem. Pharmacol., 71, 1-12.
[Stiborova 2003] Stiborova, M.; Frei, E.; Sopko, B.; Sopkova, K.; Markova, V.; Lankova, M.; Kumstyrova, T.; Wiessler, M.; Schmeiser, H.H. Human cytosolic enzymes involved in the metabolic activation of carcinogenic aristolochic acid: evidence for reductive activation by human NAD(P)H:quinone oxidoreductase (2003), Carcinogenesis, 24, 1695-1703.
[Gustafson 2003] Gustafson, D.L.; Siegel, D.; Rastatter, J.C.; Merz, A.L.; Parpal, J.C.; Kepa, J.K.; Ross, D.; Long, M.E. Kinetics of NAD(P)H:quinone oxidoreductase I (NQO1) inhibition by mitomycin C in vitro and in vivo (2003), J. Pharmacol. Exp. Ther., 305, 1079-1086.
[Asher 2006] Asher, G.; Dym, O.; Tsvetkov, P.; Adler, J.; Shaul, Y. The crystal structure of NAD(P)H quinone oxidoreductase 1 in complex with its potent inhibitor dicoumarol (2006), Biochemistry, 45, 6372-6378.
[Guo 2005] Guo, W.; Reigan, P.; Siegel, D.; Zirrolli, J.; Gustafson, D.; Ross, D. Formation of 17-allylamino-demethoxygeldanamycin (17-AAG) hydroquinone by NAD(P)H:quinone oxidoreductase 1: role of 17-AAG hydroquinone in heat shock protein 90 inhibition (2005), Cancer Res., 65, 10006-10015.
[Han 2007] Han, E.H.; Hwang, Y.P.; Jeong, T.C.; Lee, S.S.; Shin, J.G.; Jeong, H.G. Eugenol inhibit 7,12-dimethylbenz[a]anthracene-induced genotoxicity in MCF-7 cells: Bifunctional effects on CYP1 and NAD(P)H:quinone oxidoreductase (2007), FEBS Lett., 581, 749-756.
[Lee 2005] Lee, Y.Y.; Westphal, A.H.; de Haan, L.H.; Aarts, J.M.; Rietjens, I.M.; van Berkel, W.J. Human NAD(P)H:quinone oxidoreductase inhibition by flavonoids in living cells (2005), Free Radic. Biol. Med., 39, 257-265.
[Foppoli 2005] Foppoli, C.; De Marco, F.; Blarzino, C.; Perluigi, M.; Cini, C.; Coccia, R. Biological response of human diploid keratinocytes to quinone-producing compounds: role of NAD(P)H:quinone oxidoreductase 1 (2005), Int. J. Biochem. Cell Biol., 37, 852-863.
[Guo 2006] Guo, W.; Reigan, P.; Siegel, D.; Zirrolli, J.; Gustafson, D.; Ross, D. The bioreduction of a series of benzoquinone ansamycins by NAD(P)H:quinone oxidoreductase 1 to more potent heat shock protein 90 inhibitors, the hydroquinone ansamycins (2006), Mol. Pharmacol., 70, 1194-1203.
[Moffit 2007] Moffit, J.S.; Aleksunes, L.M.; Kardas, M.J.; Slitt, A.L.; Klaassen, C.D.; Manautou, J.E. Role of NAD(P)H:quinone oxidoreductase 1 in clofibrate-mediated hepatoprotection from acetaminophen (2007), Toxicology, 230, 197-206.
[Joung 2007] Joung, E.J.; Li, M.H.; Lee, H.G.; Somparn, N.; Jung, Y.S.; Na, H.K.; Kim, S.H.; Cha, Y.N.; Surh, Y.J. Capsaicin induces heme oxygenase-1 expression in HepG2 cells via activation of PI3K-Nrf2 signaling: NAD(P)H:quinone oxidoreductase as a potential target (2007), Antioxid. Redox Signal., 9, 2087-2098.
[Colucci 2007] Colucci, M.A.; Reigan, P.; Siegel, D.; Chilloux, A.; Ross, D.; Moody, C.J. Synthesis and evaluation of 3-aryloxymethyl-1,2-dimethylindole-4,7-diones as mechanism-based inhibitors of NAD(P)H:quinone oxidoreductase 1 (NQO1) activity (2007), J. Med. Chem., 50, 5780-5789.
[Hassani 2008] Hassani, M.; Cai, W.; Koelsch, K.H.; Holley, D.C.; Rose, A.S.; Olang, F.; Lineswala, J.P.; Holloway, W.G.; Gerdes, J.M.; Behforouz, M.; Beall, H.D. Lavendamycin antitumor agents: structure-based design, synthesis, and NAD(P)H:quinone oxidoreductase 1 (NQO1) model validation with molecular docking and biological studies (2008), J. Med. Chem., 51, 3104-3115.
[Tijhuis 2008] Tijhuis, M.J.; Boerboom, A.M.; Visker, M.H.; Op den Camp, L.; Nagengast, F.M.; Tan, A.C.; Rietjens, I.M.; Kok, F.J.; Aarts, J.M.; Kampman, E. The influence of fruit and vegetable consumption and genetic variation on NAD(P)H:quinone oxidoreductase (NQO1) phenotype in an endoscopy-based population (2008), Nutr. Cancer, 60, 204-215.
[Reigan 2007] Reigan, P.; Colucci, M.A.; Siegel, D.; Chilloux, A.; Moody, C.J.; Ross, D. Development of indolequinone mechanism-based inhibitors of NAD(P)H:quinone oxidoreductase 1 (NQO1): NQO1 inhibition and growth inhibitory activity in human pancreatic MIA PaCa-2 cancer cells (2007), Biochemistry, 46, 5941-5950.
[Jia 2008] Jia, Z.; Zhu, H.; Misra, H.P.; Li, Y. Potent induction of total cellular GSH and NQO1 as well as mitochondrial GSH by 3H-1,2-dithiole-3-thione in SH-SY5Y neuroblastoma cells and primary human neurons: protection against neurocytotoxicity elicited by dopamine, 6-hydroxydopamine, 4-hydroxy-2-no (2008), Brain Res., 1197, 159-169.
[Song 2008] Song, C.W.; Chae, J.J.; Choi, E.K.; Hwang, T.S.; Kim, C.; Lim, B.U.; Park, H.J. Anti-cancer effect of bio-reductive drug beta-lapachon is enhanced by activating NQO1 with heat shock (2008), Int. J. Hyperthermia, 24, 161-169.
[Nolan 2007] Nolan, K.A.; Zhao, H.; Faulder, P.F.; Frenkel, A.D.; Timson, D.J.; Siegel, D.; Ross, D.; Burke, T.R.; Stratford, I.J.; Bryce, R.A. Coumarin-based inhibitors of human NAD(P)H:quinone oxidoreductase-1. Identification, structure-activity, off-target effects and in vitro human pancreatic cancer toxicity (2007), J. Med. Chem., 50, 6316-6325.
[Begleiter 2008] Begleiter, A.; Hewitt, D.; Gibson, S.B.; Johnston, J.B. Investigation of an NQO1 polymorphism as a possible risk and prognostic factor for chronic lymphocytic leukemia (2008), Leuk. Res., 33, 74-81.
[Choi 2007] Choi, E.K.; Terai, K.; Ji, I.M.; Kook, Y.H.; Park, K.H.; Oh, E.T.; Griffin, R.J.; Lim, B.U.; Kim, J.S.; Lee, D.S.; Boothman, D.A.; Loren, M.; Song, C.W.; Park, H.J. Upregulation of NAD(P)H:quinone oxidoreductase by radiation potentiates the effect of bioreductive beta-lapachone on cancer cells (2007), Neoplasia, 9, 634-642.
[Sripathy 2008] Sripathy, S.P.; Chaplin, L.J.; Gaikwad, N.W.; Rogan, E.G.; Montano, M.M. hPMC2 is required for recruiting an ERbeta coactivator complex to mediate transcriptional upregulation of NQO1 and protection against oxidative DNA damage by tamoxifen (2008), Oncogene, 27, 6376-6384.
[Colucci 2008] Colucci, M.A.; Moody, C.J.; Couch, G.D. Natural and synthetic quinones and their reduction by the quinone reductase enzyme NQO1: from synthetic organic chemistry to compounds with anticancer potential (2008), Org. Biomol. Chem., 6, 637-656.
[Bianchet 2008] Bianchet, M.A.; Erdemli, S.B.; Amzel, L.M. Structure, function, and mechanism of cytosolic quinone reductases (2008), Vitam. Horm., 78, 63-84.
[Nolan 2010] Nolan, K.A.; Scott, K.A.; Barnes, J.; Doncaster, J.; Whitehead, R.C.; Stratford, I.J. Pharmacological inhibitors of NAD(P)H quinone oxidoreductase, NQO1: structure/activity relationships and functional activity in tumour cells (2010), Biochem. Pharmacol., 80, 977-981.
[Gonzalez-Aragon 2010] Gonzalez-Aragon, D.; Alcain, F.J.; Ariza, J.; Jodar, L.; Barbarroja, N.; Lopez-Pedrera, C.; Villalba, J.M. ES936 stimulates DNA synthesis in HeLa cells independently on NAD(P)H:quinone oxidoreductase 1 inhibition, through a mechanism involving p38 MAPK (2010), Chem. Biol. Interact., 186, 174-183.
[Nolan 2009] Nolan, K.A.; Doncaster, J.R.; Dunstan, M.S.; Scott, K.A.; Frenkel, A.D.; Siegel, D.; Ross, D.; Barnes, J.; Levy, C.; Leys, D.; Whitehead, R.C.; Stratford, I.J.; Bryce, R.A. Synthesis and biological evaluation of coumarin-based inhibitors of NAD(P)H: quinone oxidoreductase-1 (NQO1) (2009), J. Med. Chem., 52, 7142-7156.
[Douglas 2009] Douglas, M.; Lim, A.R.; Porter, J.R.; West, K.; Pink, M.M.; Ge, J.; Wylie, A.A.; Tibbits, T.T.; Biggs, K.; Curtis, M.; Palombella, V.J.; Adams, J.; Fritz, C.C.; Normant, E. The antiproliferative activity of the heat shock protein 90 inhibitor IPI-504 is not dependent on NAD(P)H:quinone oxidoreductase 1 activity in vivo (2009), Mol. Cancer Ther., 8, 3369-3378.
[Mendoza 2012] Mendoza, M.F.; Hollabaugh, N.M.; Hettiarachchi, S.U.; McCarley, R.L. Human NAD(P)H:quinone oxidoreductase type I (hNQO1) activation of quinone propionic acid trigger groups (2012), Biochemistry, 51, 8014-8026.
[Zhang 2011] Zhang, W.; Go, M.L. Methoxylation of resveratrol: effects on induction of NAD(P)H quinone-oxidoreductase 1 (NQO1) activity and growth inhibitory properties (2011), Bioorg. Med. Chem. Lett., 21, 1032-1035.
[Burke 2011] Burke, P.J.; Wong, L.C.; Jenkins, T.C.; Knox, R.J.; Stanforth, S.P. The synthesis of 2-nitroaryl-1,2,3,4-tetrahydroisoquinolines, nitro-substituted 5,6-dihydrobenzimidazo[2,1-a]isoquinoline N-oxides and related heterocycles as potential bioreducible substrates for the enzymes NAD(P)H: quinone oxidoreductase 1 and E. coli (2011), Bioorg. Med. Chem. Lett., 21, 7447-7450.
[Siegel 2011] Siegel, D.; Shieh, B.; Yan, C.; Kepa, J.K.; Ross, D. Role for NAD(P)H:quinone oxidoreductase 1 and manganese-dependent superoxide dismutase in 17-(allylamino)-17-demethoxygeldanamycin-induced heat shock protein 90 inhibition in pancreatic cancer cells (2011), J. Pharmacol. Exp. Ther., 336, 874-880.
[Newsome 2013] Newsome, J.J.; Hassani, M.; Swann, E.; Bibby, J.M.; Beall, H.D.; Moody, C.J. Benzofuran-, benzothiophene-, indazole- and benzisoxazole-quinones excellent substrates for NAD(P)H quinone oxidoreductase 1 (2013), Bioorg. Med. Chem., 21, 2999-3009 .
[Bian 2015] Bian, J.; Xu, L.; Deng, B.; Qian, X.; Fan, J.; Yang, X.; Liu, F.; Xu, X.; Guo, X.; Li, X.; Sun, H.; You, Q.; Zhang, X. Synthesis and evaluation of (+-)-dunnione and its ortho-quinone analogues as substrates for NAD(P)H quinone oxidoreductase 1 (NQO1) (2015), Bioorg. Med. Chem. Lett., 25, 1244-1248 .
[Nagata 2013] Nagata, M.; Kimura, T.; Suzumura, T.; Kira, Y.; Nakai, T.; Umekawa, K.; Tanaka, H.; Matsuura, K.; Mitsuoka, S.; Yoshimura, N.; Oka, T.; Kudoh, S.; Hirata, K. C609T polymorphism of NADPH quinone oxidoreductase 1 correlates clinical hematological toxicities in lung cancer patients treated with amrubicin (2013), Clin. Med. Insights Oncol., 7, 31-39 .
[Lienhart 2017] Lienhart, W.D.; Strandback, E.; Gudipati, V.; Koch, K.; Binter, A.; Uhl, M.K.; Rantasa, D.M.; Bourgeois, B.; Madl, T.; Zangger, K.; Gruber, K.; Macheroux, P. Catalytic competence, structure and stability of the cancer-associated R139W variant of the human NAD(P)H quinone oxidoreductase 1 (NQO1) (2017), FEBS J., 284, 1233-1245 .
[Okubo 2016] Okubo, A.; Yasuhira, S.; Shibazaki, M.; Takahashi, K.; Akasaka, T.; Masuda, T.; Maesawa, C. NAD(P)H dehydrogenase, quinone 1 (NQO1), protects melanin-producing cells from cytotoxicity of rhododendrol (2016), Pigment cell Melanoma Res., 29, 309-316 .
[Zhang 2017b] Zhang, Y.; den Braver-Sewradj, S.P.; Vos, J.C.; Vermeulen, N.P.E.; Commandeur, J.N.M. Human glutathione S-transferases- and NAD(P)H quinone oxidoreductase 1-catalyzed inactivation of reactive quinoneimines of amodiaquine and N-desethylamodiaquine Possible implications for susceptibility to amodiaquine-induced liver toxicity (2017), Toxicol. Lett., 275, 83-91 .